Caption: Tocopherol and tocotrienol biosynthetic pathway. PhytylDP, phytyldiphosphate; GGDP, geranylgeranyldiphosphate; GGDR, geranylgeranyldiphosphate reductase; 2,3-Methyl-6-Phytylpl., 2,3-methyl-6-phytylplastoquinol.
Paper: Engineering Plant Shikimate Pathway for Production of Tocotrienol and Improving Herbicide Resistance. Pascal Rippert, et al. Plant Physiol. 2004 Jan;134(1):92-100. PMC316290, F1
Pathway figure: Tocopherol and tocotrienol biosynthetic pathway
